Reaction: UDP-N-acetyl-D-glucosamine + MurAc(oyl-L-Ala-D-gamma-Glu-L-Lys-D-Ala-D-Ala)-diphospho-undecaprenol <-> UDP + Undecaprenyl-diphospho-N-acetylmuramoyl-(N-acetylglucosamine)-L-alanyl-gamma-D-glutamyl-L-lysyl-D-alanyl-D-alanine (SABIO-RK)